H4C15 (Homo sapiens): relations recorded in PhosphoSitePlus

H4C15 has its phosphorylation controlled by PAK2 [PMID 16674116, 16807684, 17494752, 18212344, 18669648, 19690332 and 35 more]; TNK2 [PMID 17360941, 18083107, 19764811, 20068231, 20164059, 20833797 and 16 more]; TRPM6 [PMID 17644761, 28784805, 30270107].